DRD5: pathway-derived functional interactions
Reactome functional interaction network. Organism: Homo sapiens.

DRD5 is acted on by [catalysis, same complex, shared input] GNAS, GNB1, GNG2.
DRD5 is acted on by [catalysis, shared input] ADORA2B.